Data on one enzyme class from the literature (BRENDA) (part 7 of 16)
Molecular weight in Aspergillus phoenicis: 62000 Da (glucoamylase I, gel filtration) [Manjunath 1983]; 70000 Da (x * 70000, glucoamylase M2, SDS-PAGE) [Manjunath 1983, Inokuchi 1981]; 90000 Da (x * 90000, glucoamylase I, SDS-PAGE) [Manjunath 1983, Takahashi 1981]; values about 70000 and 90000 [Kumar 2009]
pH optimum in Aspergillus phoenicis: 4.5 (glucoamylase M2) [Inokuchi 1981]; 4.5 (hydrolysis of starch) [Inokuchi 1981]; 4.5 (glucoamylase M1, hydrolysis of soluble starch) [Takahashi 1981]; 4.5 [Kumar 2009]; 4.5 (sodium acetate buffer) [Benassi 2014]; 5 (McIlvaine buffer) [Benassi 2014]
pH range in Aspergillus phoenicis: 3-6 [Benassi 2014]
Temperature optimum in Aspergillus phoenicis: 50 °C [Kumar 2009]; 60-65 °C [Benassi 2014]
pH stability in Aspergillus phoenicis: 2 (37°C, 1 h, complete loss of activity below) [Inokuchi 1981, Takahashi 1981]; 2.5-7.5 (37°C, 1 h, stable) [Inokuchi 1981, Takahashi 1981]; 9 (37°C, 1 h, complete loss of activity above) [Inokuchi 1981, Takahashi 1981]
Thermal stability in Aspergillus phoenicis: 50 °C (pH 6.0, 5 min, stable up to) [Inokuchi 1981, Takahashi 1981]; 70 °C (pH 6.0, 5 min, complete loss of activity) [Inokuchi 1981, Takahashi 1981]; 50 °C (glucoamylase M1, stable) [Takahashi 1981]; 30-65 °C (completely stable for 1 h) [Benassi 2014]
Stability in Aspergillus phoenicis: 5 M guanidine hydrochloride, almost complete denaturation [Inokuchi 1981]; 8 M urea, partial denaturation [Inokuchi 1981]
Purification in Aspergillus phoenicis: glucoamylase M2 [Inokuchi 1981]; glucoamylase M1 [Takahashi 1981]
Application in Aspergillus phoenicis: industry (the enzyme is useful in industrial applications) [Norouzian 2005]; food industry (ethanol production, production of sugars) [Kumar 2009]
Natural substrates and products in Rhizopus sp.: starch + H2O -> ? [Tatsumi 2007]
Substrates and products in Rhizopus sp.: amylopectin + H2O -> D-glucose + ? [Kleinman 1988]; starch + H2O -> glucose + ? (soluble) [Kleinman 1988]; curcumin-bis-alpha-D-glucoside + H2O <=> curcumin + beta-D-glucose (the enzyme also performs glucosylation of curcumin-bis-alpha-D-glucoside in the reverse reaction) [Vijayakumar 2005]; guaiacol-alpha-D-glucoside + H2O <=> guaiacol + beta-D-glucose (the enzyme also performs glucosylation of guaiacol-alpha-D-glucoside in the reverse reaction) [Vijayakumar 2005]; starch + H2O -> starch + beta-D-glucose (raw corn starch granules of different size, exoglycosidic hydrolysis of terminal glucose, determination of relation of granule surface area to adsorbed enzyme and activity including product liberation) [Tatsumi 2005]; cassava starch + H2O -> beta-D-glucose + ? [Tatsumi 2007]; maize starch + H2O -> beta-D-glucose + ? [Tatsumi 2007]; potato starch + H2O -> beta-D-glucose + ? [Tatsumi 2007]; rice starch + H2O -> beta-D-glucose + ? [Tatsumi 2007]; starch + H2O -> ? (starch granules from various botanical sources: rice, wheat, potato, sweet potato, cassava, and maize) [Tatsumi 2007]; sweet potato starch + H2O -> beta-D-glucose + ? [Tatsumi 2007]; wheat starch + H2O -> beta-D-glucose + ? [Tatsumi 2007]; curcumin + beta-D-glucose -> curcuminyl bis-alpha-D-glucoside + 6-O-curcuminyl bis-D-glucose + curcuminyl bis-beta-D-glucoside (i.e. 1E,6E-1,7-di(4-hydroxy-3-methoxy-phenyl)-1,6-heptadiene-3,5-dione) [Vijayakumar 2007]; curcumin + D-mannitol -> 1-O-curcuminyl bis-D-mannitol (i.e. 1E,6E-1,7-di(4-hydroxy-3-methoxy-phenyl)-1,6-heptadiene-3,5-dione) [Vijayakumar 2007]; curcumin + D-mannose -> curcuminyl bis-alpha-D-mannoside + curcuminyl bis-maltoside + 6-O-curcuminyl bis-maltose + 6''-O-curcuminyl bis-maltose (i.e. 1E,6E-1,7-di(4-hydroxy-3-methoxy-phenyl)-1,6-heptadiene-3,5-dione) [Vijayakumar 2007]; curcumin + sucrose -> 1-O-curcuminyl bis-sucrose + 6''-O-curcuminyl bis-sucrose + 6-O-curcuminyl bis-sucrose (i.e. 1E,6E-1,7-di(4-hydroxy-3-methoxy-phenyl)-1,6-heptadiene-3,5-dione) [Vijayakumar 2007]; eugenol + beta-D-glucose -> eugenyl alpha-D-glucoside + 6-O-eugenyl D-glucose + eugenyl beta-D-glucoside (i.e. 4-allyl-2-methoxy phenol) [Vijayakumar 2007]; eugenol + D-mannitol -> 1-O-eugenyl mannitol (i.e. 4-allyl-2-methoxy phenol) [Vijayakumar 2007]; eugenol + D-mannose -> eugenyl alpha-D-mannoside (i.e. 4-allyl-2-methoxy phenol) [Vijayakumar 2007]; eugenol + maltose -> eugenyl maltoside + 6-O-eugenyl maltose + 6''-O-eugenyl maltose [Vijayakumar 2007]
Substrates and products in Rhizopus sp.: eugenol + sucrose -> 1-O-eugenyl sucrose + 6-O-eugenyl sucrose + 6''-O-eugenyl sucrose (i.e. 4-allyl-2-methoxy phenol) [Vijayakumar 2007]; reaction of the amyloglucosidase in concert with sweet almond beta-glucosidase, EC 3.2.1.21, to hydrolyze curcumin and eugenol in acetate buffer, method optimization, NMR product determinations, overview [Vijayakumar 2007]; p-nitrophenyl-alpha-D-glucopyranoside + H2O -> p-nitrophenol + D-glucose [Kumar 2009]; soluble starch + H2O -> beta-D-glucose + ? [Ashly 2010]
Metals and ions in Rhizopus sp.: Ba2+ (stimulates activity) [Kumar 2009]; Ca2+ (stimulates activity) [Kumar 2009]; Co2+ (stimulates activity) [Kumar 2009]; Cu2+ (inhibitor and activator) [Kumar 2009]; Fe2+ (stimulates activity) [Kumar 2009]; Mg2+ (stimulates activity) [Kumar 2009]; Mn2+ (inhibitor and activator) [Kumar 2009]; Na+ (stimulates activity) [Kumar 2009]; Sn2+ (stimulates activity) [Kumar 2009]; Zn2+ (inhibitor and activator) [Kumar 2009]
Inhibitors (-) in Rhizopus sp.: Hg2+ (1 mM, 64-70% inhibition) [Takahashi 1978]; Mn2+ (1 mM, 20-29% inhibition) [Takahashi 1978]; Pb2+ (1 mM, 20-29% loss of activity) [Takahashi 1978]; curcumin (is inhibitory at higher concentrations) [Vijayakumar 2005]; 1,2,7-trihydroxyindolizidine [Kumar 2009]; 1,7-dihydroxyindolizidine [Kumar 2009]; 1-deoxynojirimycin [Kumar 2009]; 2-Amino-2-ethyl-1,3-propanediol [Kumar 2009]; 2-epilentiginosine [Kumar 2009]; 4-chloromercuribenzoate [Kumar 2009]; Ag+ [Kumar 2009]; Al3+ [Kumar 2009]; alpha-cyclodextrin [Kumar 2009]; amino alcohols [Kumar 2009]; beta-cyclodextrin [Kumar 2009]; Ca2+ [Kumar 2009]; castanospermine [Kumar 2009]; Cd2+ [Kumar 2009]; Cu2+ [Kumar 2009]; EDTA [Kumar 2009]; Fe3+ [Kumar 2009]; gamma-cyclodextrin [Kumar 2009]; Guanidine-HCl [Kumar 2009]; Hg2+ [Kumar 2009]; iodoacetate [Kumar 2009]; lentiginosine [Kumar 2009]; maltitol [Kumar 2009]; Mn2+ [Kumar 2009]; N-bromosuccinimide [Kumar 2009]; Ni2+ [Kumar 2009]; Pb2+ [Kumar 2009]; trestatin [Kumar 2009]; Tris [Kumar 2009]; Urea [Kumar 2009]; Zn2+ [Kumar 2009]
KM in Rhizopus sp.: detailed reaction kinetics [Tatsumi 2005]; kinetic analysis of glucoamylase-catalyzed hydrolysis of starch granules from various botanical sources, overview, Ko increases as the starch granule crystaline structure becomes dense [Tatsumi 2007]
kcat in Rhizopus sp.: 1.6 s-1 for potato starch [Tatsumi 2007]; 4.6 s-1 for sweet potato starch [Tatsumi 2007]; 6.2 s-1 for maize starch [Tatsumi 2007]; 7.1 s-1 for cassava starch [Tatsumi 2007]; 14.8 s-1 for wheat starch [Tatsumi 2007]; 23.3 s-1 for rice starch [Tatsumi 2007]
Specific activity in Rhizopus sp.: 38.5 µmol/min/mg (commercial preparation) [Tatsumi 2005]; enzyme amount adsorbed on the starch granule surface per unit area [Tatsumi 2007]; 38.5 µmol/min/mg [Tatsumi 2007]; 4.7 µmol/min/mg [Vijayakumar 2007]; activities of the enzyme immobilized on different polymers, overview [Ashly 2010]
Expression in Rhizopus sp.: up-regulated (about several 100fold increase in expression by starch) [Kumar 2009]
Source tissue in Rhizopus sp.: commercial preparation [Vijayakumar 2005, Tatsumi 2005, Tatsumi 2007, Vijayakumar 2007]
Post-translational modification in Rhizopus sp.: glycoprotein [Kleinman 1988, Takahashi 1978, Kumar 2009]
Variants in Rhizopus sp.: immobilization of the enzyme onto chemically synthesized poly(o-toluidine) salt and base powders using adsorption and covalent crosslinking with glutaraldehyde, overview, The immobilized enzyme has a better thermal stability than the free enzyme [Ashly 2010]
Molecular weight in Rhizopus sp.: 58600 Da (glucoamylase 2, ultracentrifugal equilibrium sedimentation) [Takahashi 1978]; 61400 Da (glucoamylase 3, ultracentrifugal equilibrium sedimentation) [Takahashi 1978]; 74000 Da (glucoamylase 1, ultracentrifugal equilibrium sedimentation) [Takahashi 1978]; values of 74000, 58600, 61400 [Kumar 2009]
pH optimum in Rhizopus sp.: 4.5-5 [Takahashi 1978]; 7 (glucosylation reaction at, substrates curcumin or guaiacol) [Vijayakumar 2005]; 4.5 (assay at) [Tatsumi 2005]; 4 (assay at) [Vijayakumar 2007]; 5.5 (free and immobilized enzyme) [Ashly 2010]
pH range in Rhizopus sp.: 4-8 (glucosylation, reverse reaction) [Vijayakumar 2005]; 4.5-5 [Kumar 2009]; 4-7 (activity range both free and immobilized enzyme) [Ashly 2010]
Temperature optimum in Rhizopus sp.: 68 °C (assay at) [Vijayakumar 2005]; 55 °C (free enzyme) [Ashly 2010]; 65 °C (immobilized enzyme) [Ashly 2010]
Temperature range in Rhizopus sp.: 10-60 °C (activity range, immobilized enzyme) [Ashly 2010]; 10-50 °C (activity range, free enzyme) [Ashly 2010]
pH stability in Rhizopus sp.: 4-8 (37°C, 1 h, stable) [Takahashi 1978]
Thermal stability in Rhizopus sp.: 51 °C (half-life: 18.5 min) [Kleinman 1988]; 60 °C [Kleinman 1988]; 50 °C (pH 6.0, 5 min, stable) [Takahashi 1978]; 60 °C (pH 6.0, 5 min, complete inactivation) [Takahashi 1978]; 50 °C (60 min, 45% of activity of the free enzyme is remaining, and 70-95% of the immobilized enzyme) [Ashly 2010]; 70 °C (60 min, loss of activity of the free enzyme, and 60-90% activity remaining of the immobilized enzyme) [Ashly 2010]
Purification in Rhizopus sp.: three enzyme forms: glucoamylase 1, 2 and 3 [Takahashi 1978]
Application in Rhizopus sp.: synthesis (glycosylation of the phenolic hydroxyl group of the phenyl propanoid systems, eugenol and curcumin, using an amyloglucosidase from Rhizopus sp. and a beta-glucosidase from sweet almonds together with carbohydrates D-glucose, D-mannose, maltose, sucrose,and D-mannitol in di-isopropyl ether produce glycosides at 7-52% yields in 72 h, method optimization, overview, two compounds are glycosylated in order to enhance their water solubility and pharmacological activities) [Vijayakumar 2007]; food industry (ethanol production, production of sugars) [Kumar 2009]
Natural substrates and products in Fusarium solani: starch + H2O -> ? [Bhatti 2007b]; starch + H2O -> D-glucose + ? (important industrial enzyme that removes the glucose units from the non-reducing chain-ends of starch and glycogen by hydrolyzing alpha-1,4 linkages consecutively) [Bhatti 2007c]
Substrates and products in Fusarium solani: starch + H2O -> ? [Bhatti 2007a]; starch + H2O -> ? (soluble starch) [Bhatti 2007b]; soluble starch + H2O -> beta-D-glucose + ? [Bhatti 2007c]; soluble starch + H2O -> beta-D-glucose + soluble starch [Bhatti 2007c]; starch + H2O -> D-glucose + ? (soluble starch) [Bhatti 2007c]; p-nitrophenyl-alpha-D-glucopyranoside + H2O -> p-nitrophenol + D-glucose [Kumar 2009]; starch + H2O -> D-glucose + ? [Kumar 2009]
Metals and ions in Fusarium solani: Cu2+ (slight activation) [Bhatti 2007c]; Mg2+ (slight activation) [Bhatti 2007c]; Ba2+ (stimulates activity) [Kumar 2009]; Ca2+ (stimulates activity) [Kumar 2009]; Co2+ (stimulates activity) [Kumar 2009]; Cu2+ (inhibitor and activator) [Kumar 2009]; Fe2+ (stimulates activity) [Kumar 2009]; Mg2+ (stimulates activity) [Kumar 2009]; Mn2+ (inhibitor and activator) [Kumar 2009]; Na+ (stimulates activity) [Kumar 2009]; Sn2+ (stimulates activity) [Kumar 2009]; Zn2+ (inhibitor and activator) [Kumar 2009]
Activators (+) in Fusarium solani: EDTA (chemical modification of the enzyme's carboxyl groups with EDTA as nucleophile in presence of 1-ethyl-3(3-dimethylaminopropyl)carbodiimide leads to a dramatic enhancement of enzyme catalytic activity and thermal stability) [Bhatti 2007b]
Inhibitors (-) in Fusarium solani: Fe3+ [Bhatti 2007c, Kumar 2009]; Hg2+ (strong inhibition) [Bhatti 2007c]; Ni2+ [Bhatti 2007c, Kumar 2009]; Pb2+ (strong inhibition) [Bhatti 2007c]; Zn2+ (strong inhibition) [Bhatti 2007c]; 1,2,7-trihydroxyindolizidine [Kumar 2009]; 1,7-dihydroxyindolizidine [Kumar 2009]; 1-deoxynojirimycin [Kumar 2009]; 2-Amino-2-ethyl-1,3-propanediol [Kumar 2009]; 2-epilentiginosine [Kumar 2009]; 4-chloromercuribenzoate [Kumar 2009]; Ag+ [Kumar 2009]; Al3+ [Kumar 2009]; alpha-cyclodextrin [Kumar 2009]; amino alcohols [Kumar 2009]; beta-cyclodextrin [Kumar 2009]; Ca2+ [Kumar 2009]; castanospermine [Kumar 2009]; Cd2+ [Kumar 2009]; Cu2+ [Kumar 2009]; EDTA [Kumar 2009]; gamma-cyclodextrin [Kumar 2009]; Guanidine-HCl [Kumar 2009]; Hg2+ [Kumar 2009]; iodoacetate [Kumar 2009]; lentiginosine [Kumar 2009]; maltitol [Kumar 2009]; Mn2+ [Kumar 2009]; N-bromosuccinimide [Kumar 2009]; Pb2+ [Kumar 2009]; trestatin [Kumar 2009]; Tris [Kumar 2009]; Urea [Kumar 2009]; Zn2+ [Kumar 2009]
KM in Fusarium solani: kinetics of native enzyme, and aniline-coupled glucoamylase-1/ACG-1, aniline-coupled glucoamylase-7/ACG-7, and 13 min aniline-coupled glucoamylase-13/ACG-13, overview [Bhatti 2007a]; 1.4 mM for starch (pH 4.5, 40°C, ACG-7) [Bhatti 2007a]; 1.6 mM for starch (pH 4.5, 40°C, native enzyme) [Bhatti 2007a]; 1.7 mM for starch (pH 4.5, 40°C, ACG-13) [Bhatti 2007a]; 2 mM for starch (pH 4.5, 40°C, ACG-1) [Bhatti 2007a]; kinetics and thermodynamics of native and EDTA-coupled enzyme, overview [Bhatti 2007b]; 1.6 mM for starch (pH 5.5, 40°C, native enzyme) [Bhatti 2007b]; 2.3-2.9 mM for starch (pH 5.5, 40°C, EDTA-coupled enzyme) [Bhatti 2007b]; 1.9 mM for soluble starch (pH 4.5, 40°C, purified native enzyme) [Bhatti 2007c]; for starch (value is 1.9 mg/ml) [Kumar 2009]
kcat in Fusarium solani: 217 s-1 for starch (pH 4.5, 40°C, native enzyme) [Bhatti 2007a]; 354 s-1 for starch (pH 4.5, 40°C, ACG-13) [Bhatti 2007a]; 367 s-1 for starch (pH 4.5, 40°C, ACG-7) [Bhatti 2007a]; 487 s-1 for starch (pH 4.5, 40°C, ACG-1) [Bhatti 2007a]; 217 s-1 for starch (pH 5.5, 40°C, native enzyme) [Bhatti 2007b]; 485-518 s-1 for starch (pH 5.5, 40°C, EDTA-coupled enzyme) [Bhatti 2007b]; 7.35 s-1 for soluble starch (pH 4.5, 40°C, purified native enzyme) [Bhatti 2007c]
Specific activity in Fusarium solani: activities of native enzyme, and aniline-coupled glucoamylase-1/ACG-1, aniline-coupled glucoamylase-7/ACG-7, and 13 min aniline-coupled glucoamylase-13/ACG-13, overview [Bhatti 2007a]
Localisation in Fusarium solani: extracellular [Bhatti 2007c]
Source tissue in Fusarium solani: solid-state fermentation on wheat bran [Bhatti 2007b]
Variants in Fusarium solani: purified glucoamylase is chemically modified by cross-linking with aniline hydrochloride in the presence of 1-ethyl-3-(3-dimethylaminopropyl) carbodiimide for 1, 7, or 13 min, resulting in aniline-coupled glucoamylase-1/ACG-1, aniline-coupled glucoamylase-7/ACG-7, and 13 min aniline-coupled glucoamylase-13/ACG-13, the aniline coupling of GA has profound enhancing effects on temperature, pH optima, and pKas of active site residues, overview [Bhatti 2007a]
Subunits in Fusarium solani: monomer (1 * 40000, SDS-PAGE) [Bhatti 2007c]
Molecular weight in Fusarium solani: 40000 Da (1 * 40000, SDS-PAGE) [Bhatti 2007c]; 41000 Da (gel filtration) [Bhatti 2007c]; 40000 Da (value about, SDS-PAGE, assumed) [Kumar 2009]
pH optimum in Fusarium solani: 4.5 (native enzyme and aniline-coupled glucoamylase ACG-1) [Bhatti 2007a]; 5.5 (aniline-coupled glucoamylases ACG-7 and ACG-13) [Bhatti 2007a]; 4.5 (native enzyme) [Bhatti 2007b]; 5-6 (EDTA-coupled enzyme) [Bhatti 2007b]; 4.5 [Bhatti 2007c, Kumar 2009]
pH range in Fusarium solani: 2-9 [Bhatti 2007b, Bhatti 2007c]
Temperature optimum in Fusarium solani: 40 °C (assay at, native enzyme) [Bhatti 2007a]; 55 °C (assay at, aniline-coupled glucoamylases) [Bhatti 2007a]; 40 °C (assay at) [Bhatti 2007b, Bhatti 2007c]; 40 °C [Kumar 2009]
Temperature range in Fusarium solani: 20-75 °C [Bhatti 2007b]; 30-60 °C [Bhatti 2007c]
Thermal stability in Fusarium solani: 50 °C (native enzyme shows a half-life of 128.37 min) [Bhatti 2007a]; 60 °C (native enzyme shows a half-life of 25.67 min, ACG-13 shows a half-life of 67.3 min) [Bhatti 2007a]; 50 °C (half-life of native enzyme is 128 min) [Bhatti 2007b]; 60 °C (half-life of native enzyme is 25 min) [Bhatti 2007b]; 50 °C (purified native enzyme, 79% remaining activity after 60 min) [Bhatti 2007c]; 60 °C (purified native enzyme, half-life is 26 min) [Bhatti 2007c]
Stability in Fusarium solani: the EDTA-coupled enzyme is more stable towards proteases and urea [Bhatti 2007b]
Purification in Fusarium solani: native enzyme to homogeneity by anion exchange and hydrophobic interaction chromatography, and gel filtration [Bhatti 2007b]; native extracellular enzyme 26.2fold to homogeneity by ammonium sulfate precipitation, anion exchange chromatography, and hydrophobic interaction chromatography, followed by gel filtration [Bhatti 2007c]; ammonium sulfate precipitation, anion exchange, gel filtration, hydrophobic interaction chromatography [Kumar 2009]
Application in Fusarium solani: food industry (ethanol production, production of sugars) [Kumar 2009]
Natural substrates and products in Aureobasidium pullulans: starch + H2O -> D-glucose + ? [Li 2007a, Li 2007c]
Substrates and products in Aureobasidium pullulans: the enzyme has debranching activity [Li 2007a]; soluble starch + H2O -> beta-D-glucose + soluble starch [Li 2007a]; starch + H2O -> D-glucose + ? (raw and cooked soluble starch from potato, no activity with corn starch and sweet potato starch) [Li 2007a]; amylopectin + H2O -> D-glucose + ? (high activity) [Li 2007c]; amylose + H2O -> D-glucose + ? [Li 2007c]; glycogen + H2O -> D-glucose + ? [Li 2007c]; pullulan is a poor substrate, substrate specificity, overview [Li 2007c]; starch + H2O -> D-glucose + ? (gelatinized and ungelatinized substrates: soluble, potato, sweet potato, and corn starch granules, determination of optimal substrate concentration, substrate specificity, overview) [Li 2007c]; p-nitrophenyl-alpha-D-glucopyranoside + H2O -> p-nitrophenol + D-glucose [Kumar 2009]; starch + H2O -> D-glucose + ? [Kumar 2009]; amylopectin + H2O -> ? [Li 2011]; amylose + H2O -> ? [Li 2011]; glycogen + H2O -> ? [Li 2011]; poor activity with pullulan and laminarin [Li 2011]; raw potato starch + H2O -> ? [Li 2011]; soluble starch + H2O -> ? [Li 2011]
Metals and ions in Aureobasidium pullulans: Ba2+ (activates) [Li 2007a]; Ca2+ (activates) [Li 2007a]; Co2+ (activates) [Li 2007a]; Cu2+ (activates) [Li 2007a]; Mg2+ (activates) [Li 2007a]; Na+ (activates) [Li 2007a]; Ba2+ (stimulates activity) [Kumar 2009]; Ca2+ (stimulates activity) [Kumar 2009]; Co2+ (stimulates activity) [Kumar 2009]; Cu2+ (inhibitor and activator) [Kumar 2009]; Fe2+ (stimulates activity) [Kumar 2009]; Mg2+ (stimulates activity) [Kumar 2009]; Mn2+ (inhibitor and activator) [Kumar 2009]; Na+ (stimulates activity) [Kumar 2009]; Sn2+ (stimulates activity) [Kumar 2009]; Zn2+ (inhibitor and activator) [Kumar 2009]
Inhibitors (-) in Aureobasidium pullulans: Ag+ [Li 2007a, Kumar 2009]; EDTA [Li 2007a, Kumar 2009]; EGTA [Li 2007a]; Hg2+ [Li 2007a, Kumar 2009]; no inhibition by iodoacetic acid and PMSF [Li 2007a]; SDS [Li 2007a]; 1,2,7-trihydroxyindolizidine [Kumar 2009]; 1,7-dihydroxyindolizidine [Kumar 2009]; 1-deoxynojirimycin [Kumar 2009]; 2-Amino-2-ethyl-1,3-propanediol [Kumar 2009]; 2-epilentiginosine [Kumar 2009]; 4-chloromercuribenzoate [Kumar 2009]; Al3+ [Kumar 2009]; alpha-cyclodextrin [Kumar 2009]; amino alcohols [Kumar 2009]; beta-cyclodextrin [Kumar 2009]; Ca2+ [Kumar 2009]; castanospermine [Kumar 2009]; Cd2+ [Kumar 2009]; Cu2+ [Kumar 2009]; Fe3+ [Kumar 2009]; gamma-cyclodextrin [Kumar 2009]; Guanidine-HCl [Kumar 2009]; iodoacetate [Kumar 2009]; lentiginosine [Kumar 2009]; maltitol [Kumar 2009]; Mn2+ [Kumar 2009]; N-bromosuccinimide [Kumar 2009]; Ni2+ [Kumar 2009]; Pb2+ [Kumar 2009]; trestatin [Kumar 2009]; Tris [Kumar 2009]; Urea [Kumar 2009]; Zn2+ [Kumar 2009]
KM in Aureobasidium pullulans: 5.75 mM for soluble starch (pH 4.5, 60°C) [Li 2007a]; for starch (value is 5.75 mg/ml) [Kumar 2009]
Specific activity in Aureobasidium pullulans: 297.3 µmol/min/mg (purified native enzyme) [Li 2007a]; 298 µmol/min/mg (purified recombinant enzyme, pH 4.5, 60°C, substarte raw potato starch) [Li 2011]
Localisation in Aureobasidium pullulans: extracellular [Li 2007a, Li 2011]
Source tissue in Aureobasidium pullulans: cell culture [Li 2007a]
Post-translational modification in Aureobasidium pullulans: glycoprotein [Li 2011]
Subunits in Aureobasidium pullulans: dimer (1 * 65000 + 1 * 33000, SDS-PAGE) [Li 2007a]; x * 66000, SDS-PAGE [Li 2011]
Molecular weight in Aureobasidium pullulans: 33000 Da (1 * 65000 + 1 * 33000, SDS-PAGE) [Li 2007a]; 65000 Da (1 * 65000 + 1 * 33000, SDS-PAGE) [Li 2007a]; 98000 Da (native extracellular enzyme, native PAGE) [Li 2007a]; value about 33000 or 65000 [Kumar 2009]; 66000 Da (x * 66000, SDS-PAGE) [Li 2011]
pH optimum in Aureobasidium pullulans: 4.5 [Li 2007a, Kumar 2009, Li 2011]; 4.5 (assay at) [Li 2007c]
pH range in Aureobasidium pullulans: 3-10 [Li 2007c]
Temperature optimum in Aureobasidium pullulans: 60 °C [Li 2007a, Kumar 2009, Li 2011]; 60 °C (assay at) [Li 2007c]
Temperature range in Aureobasidium pullulans: 35-75 °C [Li 2007c]; 30-80 °C (activity range) [Li 2011]
pH stability in Aureobasidium pullulans: 3 (purified native enzyme, partial inactivation) [Li 2007a]; 4-8 (purified native enzyme, stable, over 75% remaining activity after 3 h at 55°C) [Li 2007a]; 9 (purified native enzyme, partial inactivation) [Li 2007a]; 3-6 (purified recombinant enzyme, stable between pH 3 and pH 6. The catalytic activity of the enzyme is reduced quickly at higher than pH 5 and is totally lost at higher than pH 7) [Li 2011]
Stability in Aureobasidium pullulans: CaCl2 at 1 mM stabilizes the purified native enzyme [Li 2007a]
Cloning in Aureobasidium pullulans: gene APGA1, DNA and amino acid sequence determination and analysis, expression in Pichia pastoris [Li 2011]
Purification in Aureobasidium pullulans: native extracellular enzyme from culture supernatant 7.3fold to homogeneity by ammonium sulfate fractionation and gel filtration [Li 2007a]; gel filtration [Kumar 2009]; recombinant enzyme from Pichia pastoris by ultrafiltration, gel filtration, and anion exchange chromatography to homogeneity [Li 2011]
Application in Aureobasidium pullulans: food industry (ethanol production, production of sugars) [Kumar 2009]; industry (this glucoamylase may find important applications in the starch saccharification industry and in bioethanol production) [Li 2011]
Natural substrates and products in Thermomucor indicae-seudaticae: starch + H2O -> beta-D-glucose + ? (strongest activity with soluble starch) [Kumar 2003]
Substrates and products in Thermomucor indicae-seudaticae: alpha-cyclodextrin + H2O -> ? [Kumar 2008]; amylopectin + H2O -> beta-D-glucose + ? [Kumar 2008]; amylose + H2O -> beta-D-glucose + ? [Kumar 2008]; dextrin + H2O -> ? [Kumar 2008]; maltose + H2O -> ? [Kumar 2008]; displays broad substrate specificity by cleaving alpha-1,4- and alpha-1,6-glycosidic linkages in starch, amylopectin, amylose and pullulan. No activity is observed on alpha-cyclodextrin [Kumar 2008]; pullulan + H2O -> ? [Kumar 2008]; starch + H2O -> ? [Kumar 2008]; starch + H2O -> D-glucose + ? [Kumar 2010, Kumar 2009]; p-nitrophenyl-alpha-D-glucopyranoside + H2O -> p-nitrophenol + D-glucose [Kumar 2009]
Metals and ions in Thermomucor indicae-seudaticae: Ba2+ (stimulates activity) [Kumar 2009]; Ca2+ (stimulates activity) [Kumar 2009]; Co2+ (stimulates activity) [Kumar 2009]; Cu2+ (inhibitor and activator) [Kumar 2009]; Fe2+ (stimulates activity) [Kumar 2009]; Mg2+ (stimulates activity) [Kumar 2009]; Mn2+ (inhibitor and activator) [Kumar 2009]; Na+ (stimulates activity) [Kumar 2009]; Sn2+ (stimulates activity) [Kumar 2009]; Zn2+ (inhibitor and activator) [Kumar 2009]
Inhibitors (-) in Thermomucor indicae-seudaticae: beta-mercaptoethanol (5 mM, 89% inhibition) [Kumar 2003]; dithiothreitol (5 mM, 79% inhibition) [Kumar 2003]; EDTA (5 mM, 78% inhibition) [Kumar 2003]; Hg2+ (5 mM, 53% inhibition) [Kumar 2003]; N-bromosuccinimide (5 mM, 83% inhibition) [Kumar 2003]; N-ethylmaleimide (5 mM, complete inhibition) [Kumar 2003]; Ni2+ (5 mM, 74% inhibition) [Kumar 2003]; Propylene glycol (2%, 47% inhibition) [Kumar 2003]; sodium dodecylsulfate (2%, 76% inhibition) [Kumar 2003]; Triton X-100 (2%, 60% inhibition) [Kumar 2003]; Tween 20 (2%, 27% inhibition) [Kumar 2003]; Tween 40 (2%, 42% inhibition) [Kumar 2003]; Tween 80 (2%, 25% inhibition) [Kumar 2003]; Zn2+ (5 mM, complete inhibition) [Kumar 2003]; 1,2,7-trihydroxyindolizidine [Kumar 2009]; 1,7-dihydroxyindolizidine [Kumar 2009]; 1-deoxynojirimycin [Kumar 2009]; 2-Amino-2-ethyl-1,3-propanediol [Kumar 2009]; 2-epilentiginosine [Kumar 2009]; 4-chloromercuribenzoate [Kumar 2009]; Ag+ [Kumar 2009]; Al3+ [Kumar 2009]; alpha-cyclodextrin [Kumar 2009]; amino alcohols [Kumar 2009]; beta-cyclodextrin [Kumar 2009]; Ca2+ [Kumar 2009]; castanospermine [Kumar 2009]; Cd2+ [Kumar 2009]; Cu2+ [Kumar 2009]; EDTA [Kumar 2009]; Fe3+ [Kumar 2009]; gamma-cyclodextrin [Kumar 2009]; Guanidine-HCl [Kumar 2009]; Hg2+ [Kumar 2009]; iodoacetate [Kumar 2009]; lentiginosine [Kumar 2009]; maltitol [Kumar 2009]; Mn2+ [Kumar 2009]; N-bromosuccinimide [Kumar 2009]; Ni2+ [Kumar 2009]; Pb2+ [Kumar 2009]; trestatin [Kumar 2009]; Tris [Kumar 2009]; Urea [Kumar 2009]; Zn2+ [Kumar 2009]
KM in Thermomucor indicae-seudaticae: for starch (2.4 mg/ml, 60°C) [Kumar 2003]; for starch (value is 0.4 mg/ml) [Kumar 2009]
Specific activity in Thermomucor indicae-seudaticae: 134 µmol/min/mg [Kumar 2003]
Post-translational modification in Thermomucor indicae-seudaticae: glycoprotein (9.0-10.5% carbohydrate) [Kumar 2003]; glycoprotein [Kumar 2009]
Variants in Thermomucor indicae-seudaticae: enzyme is mutagenised using nitrous acid and gamma (60Co) irradiation in a sequential manner to isolate deregulated mutants for enhanced production of glucoamylase [Kumar 2008]
Subunits in Thermomucor indicae-seudaticae: x * 42000, SDS-PAGE [Kumar 2003]
Molecular weight in Thermomucor indicae-seudaticae: 42000 Da (x * 42000, SDS-PAGE) [Kumar 2003]; 45000 Da (SDS-PAGE) [Kumar 2010]; 42000 Da (SDS-PAGE, assumed) [Kumar 2009]
pH optimum in Thermomucor indicae-seudaticae: 7 [Kumar 2003, Kumar 2008, Kumar 2010, Kumar 2009]
pH range in Thermomucor indicae-seudaticae: 4-10 (approx. 15% of maximal activity at pH 4.0, approx. 85% of maximal activity at pH 10.0) [Kumar 2003]
Temperature optimum in Thermomucor indicae-seudaticae: 60 °C [Kumar 2003, Kumar 2009]; optimum temperature for growth and glucoamylase production is 40°C [Kumar 2008]; 60 °C (parent and mutant strains are optimally active at) [Kumar 2008]
Temperature range in Thermomucor indicae-seudaticae: 30-100 °C (approx. 30% of maximal activity at 30°C, approx. 70% of maimal activity at 100%) [Kumar 2003]
pI in Thermomucor indicae-seudaticae: 6.9 (native PAGE) [Kumar 2003]; 8.2 [Kumar 2009]
pH stability in Thermomucor indicae-seudaticae: 6-8 (approx. 5% loss of activity after 2 h at pH 6.0, pH 7.0 and pH 8,0, approx. 45% loss of activity after 20 h at pH 6.0 and pH 7.0, 45% loss of activity after 7 h at pH 8.0) [Kumar 2003]; there is no growth and glucoamylase production at pH 10.0 and above and below 3.0 [Kumar 2008]
Thermal stability in Thermomucor indicae-seudaticae: 60 °C (50% loss of activity after 12 h) [Kumar 2003]; 80 °C (50% loss of activity after 7 h) [Kumar 2003]; 20-60 °C [Kumar 2010]
Purification in Thermomucor indicae-seudaticae: lyophilization, acetone precipitation, SP-Sepharose, Sephadex G-50 [Kumar 2003]; crude glucoamylase preparation is partially purified by acetone precipitation (80% saturation) and is used in enzyme assays [Kumar 2008]; anion exchange and gel filtration chromatographie [Kumar 2010]; anion exchange, gel filtration [Kumar 2009]
Application in Thermomucor indicae-seudaticae: food industry (ethanol production, production of sugars) [Kumar 2009]

Enzyme: EC 3.2.1.3: glucan 1,4-alpha-glucosidase.
Names used in Aspergillus phoenicis: GA [Norouzian 2005]; glucoamylase [Norouzian 2005, Kumar 2009]
Protein in Rhizopus sp.: studied in [Kleinman 1988, Takahashi 1978, Vijayakumar 2005, Tatsumi 2005, Tatsumi 2007, Vijayakumar 2007, Kumar 2009, Ashly 2010]
Names used in Rhizopus sp.: amyloglucosidase [Vijayakumar 2005, Vijayakumar 2007, Ashly 2010]; GA [Tatsumi 2005]; glucoamylase [Tatsumi 2005, Tatsumi 2007, Kumar 2009]
Protein in Fusarium solani: studied in [Bhatti 2007a, Bhatti 2007b, Bhatti 2007c, Kumar 2009]
Names used in Fusarium solani: glucoamylase [Bhatti 2007a, Bhatti 2007b, Bhatti 2007c, Kumar 2009]
Protein in Aureobasidium pullulans: marine yeast, strain N13d isolated from deep sea of Pacific Ocean [Li 2007a, Li 2007c]; studied in [Kumar 2009]; E2GDF4 (gene APGA1) [Li 2011]
Names used in Aureobasidium pullulans: glucoamylase [Li 2007c, Kumar 2009, Li 2011]; APGA1 [Li 2011]
Protein in Thermomucor indicae-seudaticae: thermophilic mold [Kumar 2003]; CR19 [Kumar 2008]; studied in [Kumar 2010, Kumar 2009]
Names used in Thermomucor indicae-seudaticae: alpha-1,4-D-glucan glucohydrolase [Kumar 2008]; glucoamylase [Kumar 2008, Kumar 2010, Kumar 2009]; tGA [Kumar 2010]

References:
[Kleinman 1988] Kleinman, M.J.; Wilkinson, A.E.; Wright, I.P.; Evans, I.H.; Bevan, E.A. Purification and properties of an extracellular glucoamylase from a diastatic strain of Saccharomyces cerevisiae (1988), Biochem. J., 249, 163-170.
[Manjunath 1983] Manjunath, P.; Shenoy, B.C.; Raghavendra Roa, M.R. Fungal glucoamylases (1983), J. Appl. Biochem., 5, 235-260.
[Inokuchi 1981] Inokuchi, N.; Takahashi, T.; Irie, M. Purification and characterization of a minor glucoamylase from Aspergillus saitoi (1981), J. Biochem., 90, 1055-1067.
[Takahashi 1981] Takahashi, T.; Inokuchi, N.; Irie, M. Purification and characterization of a glucoamylase from Aspergillus saitoi (1981), J. Biochem., 89, 125-134.
[Takahashi 1978] Takahashi, T.; Tsuchida, Y.; Irie, M. Purification and some properties of three forms of glucoamylase from a Rhizopus species (1978), J. Biochem., 84, 1183-1194.
[Kumar 2003] Kumar, S.; Satyanarayana, T. Purification and kinetics of a raw starch-hydrolyzing, thermostable, and neutral glucoamylase of the thermophilic mold Thermomucor indicae-seudaticae (2003), Biotechnol. Prog., 19, 936-944.
[Norouzian 2005] Norouzian, D.; Akbarzadeh, A.; Scharer, J.M.; Moo Young, M. Fungal glucoamylases (2005), Biotechnol. Adv., 24, 80-85.
[Vijayakumar 2005] Vijayakumar, G.R.; Divakar, S. Synthesis of guaiacol-alpha-D-glucoside and curcumin-bis-alpha-D-glucoside by an amyloglucosidase from Rhizopus (2005), Biotechnol. Lett., 27, 1411-1415.
[Tatsumi 2005] Tatsumi, H.; Katano, H. Kinetics of the surface hydrolysis of raw starch by glucoamylase (2005), J. Agric. Food Chem., 53, 8123-8127.
[Bhatti 2007a] Bhatti, H.N.; Rashid, M.H.; Nawaz, R.; Khalid, A.M.; Asgher, M.; Jabbar, A. Effect of aniline coupling on kinetic and thermodynamic properties of Fusarium solani glucoamylase (2007), Appl. Microbiol. Biotechnol., 73, 1290-1298.
[Tatsumi 2007] Tatsumi, H.; Katano, H.; Ikeda, T. Kinetic analysis of glucoamylase-catalyzed hydrolysis of starch granules from various botanical sources (2007), Biosci. Biotechnol. Biochem., 71, 946-950.
[Vijayakumar 2007] Vijayakumar, G.R.; Divakar, S. Amyloglucosidase-catalyzed synthesis of eugenyl and curcuminyl glycosides (2007), Biotechnol. Lett., 29, 575-584.
[Bhatti 2007b] Bhatti, H.N.; Rashid, M.H.; Asgher, M.; Nawaz, R.; Khalid, A.M.; Perveen, R. Chemical modification results in hyperactivation and thermostabilization of Fusarium solani glucoamylase (2007), Can. J. Microbiol., 53, 177-185.
[Li 2007a] Li, H.; Chi, Z.; Wang, X.; Duan, X.; Ma, L.; Gao, L. Purification and characterization of extracellular amylase from the marine yeast Aureobasidium pullulans N13d and its raw potato starch digestion (2007), Enzyme Microb. Technol., 40, 1006-1012.
[Bhatti 2007c] Bhatti, H.N.; Rashid, M.H.; Nawaz, R.; Asgher, M.; Perveen, R.; Jabbar, A. Purification and characterization of a novel glucoamylase from Fusarium solani (2007), Food Chem., 103, 338-343.
[Li 2007c] Li, H.; Chi, Z.; Duan, X.; Wang, L.; Sheng, J.; Wu, L. Glucoamylase production by the marine yeast Aureobasidium pullulans N13d and hydrolysis of potato starch granules by the enzyme (2007), Process Biochem., 42, 462-465.
[Kumar 2008] Kumar, P.; Satyanarayana, T. Overproduction of glucoamylase by a deregulated mutant of a thermophilic mould thermomucor indicae-seudaticae (2008), Appl. Biochem. Biotechnol., 158, 113-125.
[Kumar 2010] Kumar, P.; Islam, A.; Ahmad, F.; Satyanarayana, T. Characterization of a neutral and thermostable glucoamylase from the thermophilic mold Thermomucor indicae-seudaticae: activity, stability, and structural correlation (2010), Appl. Biochem. Biotechnol., 160, 879-890.
[Kumar 2009] Kumar, P.; Satyanarayana, T. Microbial glucoamylases: characteristics and applications (2009), Crit. Rev. Biotechnol., 29, 225-255.
[Li 2011] Li, H.; Sun, W.; Gao, Y.; Wu, Y.; Huang, L.; Huang, E.; Wang, A.; Yin, X.; Wang, Q.; Xie, T.; Zeng, Z. Cloning, recombinant expression and characterization of a new glucoamylase gene from Aureobasidium pullulans NRRL 12974 and its potential application in raw potato starch degradation (2011), Afr. J. Biotechnol., 10, 9122-9131.
[Ashly 2010] Ashly, P.; Mohanan, P. Preparation and characterization of Rhizopus amyloglucosidase immobilized on poly(o-toluidine) (2010), Process Biochem., 45, 1422-1426.
[Benassi 2014] Benassi, V.M.; Pasin, T.M.; Facchini, F.D.; Jorge, J.A.; Teixeira de Moraes Polizeli, M.d.e..L. A novel glucoamylase activated by manganese and calcium produced in submerged fermentation by Aspergillus phoenicis (2014), J. Basic Microbiol., 54, 333-339.